Organism: Homo sapiens
Source: CORUM
Purification: blue native page; protein cross-linking with a bifunctional reagent
Reference: PMID 15674341

Subunits (1):
- TP53 (tumor protein p53): Cellular tumor antigen p53; 4 copies

Complex: p53 homotetramer
The results demonstrate that Ref-1 (redox factor 1) modulates p53 DNA binding not only as a redox regulator but also as a factor, which facilitates the formation of p53 tetramers from higher oligomeric forms as well as from dimers. Ref-1 mediates de-stacking of higher oligomeric forms into individual tetramers, as well as the assembly of dimers into tetramers. Redox-dependent and redox-independent activation of p53 seem to require different amounts of Ref-1.
Functions: DNA binding; nucleus; regulation of DNA-templated transcription; regulation of RNA biosynthetic process
